MNXR184048: protein-N(pi)-phosphohistidine--D-galactose phosphotransferase

Reaction: alpha-D-galactose 6-phosphate [side 1] + Protein-Histidines [side 1] = D-galactose [side 2] + 3 H(+) [side 1] + N(pros)-phospho-L-histidine residue [side 1]
Mass and charge balanced. Transport between compartments.
Compounds:
- alpha-D-galactose 6-phosphate (MNXM1103987; chebi:47944), C6H13O9P, charge 0, SMILES O=P(O)(O)OC[C@H]1O[C@H](O)[C@H](O)[C@@H](O)[C@H]1O
- Protein-Histidines (MNXM680853; seedM:cpd27934), C6H8N3O*2, charge 1, SMILES [*][NH2+][C@@H](CC1=CNC=N1)C([*])=O
- D-galactose (MNXM1108176; chebi:4139), C6H12O6, charge 0, SMILES OC[C@H]1OC(O)[C@H](O)[C@@H](O)[C@H]1O
- H(+) (MNXM1; mnx:PROTON), H, charge 1, SMILES [H+]
- N(pros)-phospho-L-histidine residue (MNXM726468; chebi:64837), C6H6N3O4P*2, charge -2, SMILES [*]N[C@@H](CC1=CN=CN1P(=O)([O-])[O-])C([*])=O
EC numbers: 2.7.1.204 (protein-N(pi)-phosphohistidine--D-galactose phosphotransferase)

The same reaction in each source database:
- ModelSEED rxn41428: Galactose [outside] + PTSH-PHOSPHORYLATED [inside] = 6-Phospho-D-galactose [inside] + Protein-Histidines [inside]
